Ligand: Col27a1
Organism: Mus musculus
Protein name: Collagen alpha-1(XXVII) chain

Receptors in cell-cell communication lists:
- Itga1+Itgb1: listed by LIANA mouse consensus
- Itga10+Itgb1: listed by LIANA mouse consensus
- Itga11+Itgb1: listed by LIANA mouse consensus
- Itga2+Itgb1: listed by LIANA mouse consensus